Platelet alpha-Granule Deficiency
Organism: Homo sapiens
Source: DisGeNet, disease

Members (2):
GFI1B, NBEAL2